Pathway figure: Proposed model of dovitinib-mediated autophagy and apoptosis with regard to the SHP-1/p-STAT3 pathway in breast cells
Paper: Dovitinib Triggers Apoptosis and Autophagic Cell Death by Targeting SHP-1/p-STAT3 Signaling in Human Breast Cancers. Yi-Han Chiu, et al. J Oncol. 2019;2019:2024648. PMC6710795, Figure 8
Possible Homo sapiens genes, matched automatically to the figure's text: STAT3, MCL1, CCND1

Caption: Proposed model of dovitinib-mediated autophagy and apoptosis with regard to the SHP-1/p-STAT3 pathway in breast cells. In breast cancer cells, dovitinib inhibit STAT3 phosphorylation and induced autophagy, in part, via releasing of beclin 1 from Mcl-1. Dovitinib also involved in SHP-1 activation and induced apoptotic cell death by downregulating of p-STAT3/cyclin D1 axis and increasing cleaved PARP expression. Accordingly, the present study may provide information regarding the association of autophagy and apoptosis with dovitinib chemotherapy in breast cancer cells, and the regulation of SHP-1/p-STAT3 pathway may be a promising strategy for treating breast cancer cells in response to RTKs inhibitors-based drugs, such as dovitinib.
